2-(2-Carboxy-4-methylthiazol-5-yl)ethyl phosphate (cpd21480) in ModelSEED biochemistry

formula C7H7NO6PS, charge -3, mass 267.0; SMILES Cc1nc(C(=O)[O-])sc1CCOP(=O)([O-])[O-]; InChIKey XWECMAHAKFWYNV-UHFFFAOYSA-K

Synonyms: 4-Methyl-5-[2-(phosphonooxy)ethyl]-1,3-thiazole-2-carboxylate; 4-methyl-5-[2-(phosphonatooxy)ethyl]-1,3-thiazole-2-carboxylate; cThz-P

KEGG C20247; MetaCyc CPD-13576; ChEBI 62890

Formed in:
- 2-[(2R,5Z)-2-Carboxy-4-methylthiazol-5(2H)-ylidene]ethyl phosphate => 2-(2-Carboxy-4-methylthiazol-5-yl)ethyl phosphate (rxn16823, EC 5.3.99.10)
- H2O + 2-carboxylate-4-methyl-5-beta-(ethyl adenosine 5-diphosphate) thiazole => AMP + 2 H+ + 2-(2-Carboxy-4-methylthiazol-5-yl)ethyl phosphate (rxn40448)
Consumed in:
- 2 H+ + 4-Amino-2-methyl-5-diphosphomethylpyrimidine + 2-(2-Carboxy-4-methylthiazol-5-yl)ethyl phosphate => CO2 + PPi + Thiamine phosphate (rxn23042, EC 2.5.1.3)